A KEGG ortholog group

Functional classification
  KEGG Orthology (KO) > Brite Hierarchies > Protein families: signaling and cellular processes > Transporters
  Transporters > Other transporters > Others

The ortholog described above: nicotinamide mononucleotide transporter
KEGG ortholog K03811
Symbol: pnuC

Genes in model organisms
  Escherichia coli K-12 MG1655: pnuC
  Pseudomonas aeruginosa PAO1: PA1958

Cross-references
  COG: COG3201
  TC: 4.B.1.1

References
  Sauer E et al. PnuC and the utilization of the nicotinamide riboside analog 3-aminopyridine in Haemophilus influenzae. Antimicrob Agents Chemother 48:4532-41 (2004) PMID:15561822
  Grose JH et al. Assimilation of nicotinamide mononucleotide requires periplasmic AphA phosphatase in Salmonella enterica. J Bacteriol 187:4521-30 (2005) PMID:15968063
